CCL19: pathway-derived functional interactions
Reactome functional interaction network. Organism: Homo sapiens.

- CCL19 is functionally linked, without direction, to [same complex, shared input] ACKR4, CCR7, CCRL2, GNAI1, GNAI2, GNAI3, GNAT3, GNB1, GNG2.
- CCL19 is inhibited by (-) [inhibition] GPSM1, GPSM3.